Published model iAN840m: Selenoamino acid metabolism
Organism: an organism that the file does not name
1 reaction and 1 gene.
The model file names no subsystems; reactions are grouped by the subsystem or pathway that their identifiers have in BiGG, VMH, KEGG or MetaCyc, so a group may be only a fragment of its pathway.

reaction | equation | compartment | EC | gene rule | PMID
SELNPS: Selenophosphate_synthase | ATP_C10H12N5O13P3 + H2O_H2O + Selenide_HSe <=> AMP_C10H12N5O7P + Phosphate_HO4P + Selenophosphate_H2O3PSe | cytosol | 2.7.9.3 | selD | -